Pathway figure: Depiction of the modulation of NFKB signaling pathway by gastric microbiota, especially H
Paper: The NF-κB Signaling Pathway, the Microbiota, and Gastrointestinal Tumorigenesis: Recent Advances. Chao Peng, et al. Front Immunol. 2020;11:1387. PMC7338561, F2
Text mining of the figure suggests these Homo sapiens genes: MYD88, NOD1, CTNNB1
Text mining of the figure suggests these Mus musculus genes: Myd88, Nod1, Ctnnb1, Cxcl2, Cxcl1

Caption: A depiction of the modulation of NF-κB signaling pathway by gastric microbiota, especially H. pylori. Gastric epithelial cells PRRS (NOD1, TLRs) specifically recognize the virulence factors such as CagA and peptidoglycan that are delivered by the H. pylori cag pathogenicity island. Then the NF-κB pathway is activated through IKK-mediated phosphorylation of IκB. Active NF-κB translocate to nucleus and induce downstream genes expression. NF-κB activation promotes acute, chronic inflammation and immune response via induction of cytokines and chemokines. The accumulation of DNA damage is associated with activation of the NF-κB signaling pathway. Several miRNAs and other genes can be activated. As a result, H. pylori infection induces gastric carcinogenesis via regulation of cell proliferation and survival. Other microorganisms including L. casei and H. felis link the NF-κB pathway to gastric inflammation and tumorigenesis.
